MNXR159234: 2-lysophosphatidylcholine O-acyl transferase (22:6(4Z,7Z,10Z,13Z,16Z,19Z)/20:4(8Z,11Z,14Z,17Z))

Reaction: 1-22:6(4Z,7Z,10Z,13Z,16Z,19Z)-2-lysophosphatidylcholine (MNXM1091655) + (8Z,11Z,14Z,17Z)-eicosatetraenoyl-CoA (MNXM1092947) = Phosphatidylcholine(22:6(4Z,7Z,10Z,13Z,16Z,19Z)/20:4(8Z,11Z,14Z,17Z)) (MNXM1093818) + CoA (MNXM727276)
Not balanced or not checked.
Compounds:
- 1-22:6(4Z,7Z,10Z,13Z,16Z,19Z)-2-lysophosphatidylcholine (MNXM1091655; biggM:1agpc226)
- (8Z,11Z,14Z,17Z)-eicosatetraenoyl-CoA (MNXM1092947; biggM:eicos8111417coa)
- Phosphatidylcholine(22:6(4Z,7Z,10Z,13Z,16Z,19Z)/20:4(8Z,11Z,14Z,17Z)) (MNXM1093818; biggM:pc226n3203n3)
- CoA (MNXM727276; chebi:57287), C21H32N7O16P3S, charge -4, SMILES CC(C)(COP(=O)([O-])OP(=O)([O-])OC[C@H]1O[C@@H](N2C=NC3=C2N=CN=C3N)[C@H](O)[C@@H]1OP(=O)([O-])[O-])[C@@H](O)C(=O)NCCC(=O)NCCS

The same reaction in each source database:
- BiGG LPCAT_DHA_ETA_sn2_c (2-lysophosphatidylcholine O-acyl transferase (22:6(4Z,7Z,10Z,13Z,16Z,19Z)/20:4(8Z,11Z,14Z,17Z))): Coenzyme A + Phosphatidylcholine(22:6(4Z,7Z,10Z,13Z,16Z,19Z)/20:4(8Z,11Z,14Z,17Z)) = 1-22:6(4Z,7Z,10Z,13Z,16Z,19Z)-2-lysophosphatidylcholine + (8Z,11Z,14Z,17Z)-eicosatetraenoyl-CoA
